# ERF9 regulon

Organism: Arabidopsis thaliana
Source: AGRIS AtRegNet

Targets (11):
- GXM3 (AT1G09610), glucuronoxylan 4-O-methyltransferase-like protein (DUF579): direct, Taylor-Teeples et al. 2014, PMID 25533953
- MYB52 (AT1G17950), myb domain protein 52: direct, Taylor-Teeples et al. 2014, PMID 25533953
- BGLU46 (AT1G61820), beta glucosidase 46: direct, Taylor-Teeples et al. 2014, PMID 25533953
- VND7 (AT1G71930), vascular related NAC-domain protein 7: direct, Taylor-Teeples et al. 2014, PMID 25533953
- C4H (AT2G30490), cinnamate-4-hydroxylase: direct, Taylor-Teeples et al. 2014, PMID 25533953
- IRX9 (AT2G37090), Nucleotide-diphospho-sugar transferases superfamily protein: direct, Taylor-Teeples et al. 2014, PMID 25533953
- MYB83 (AT3G08500), myb domain protein 83: direct, Taylor-Teeples et al. 2014, PMID 25533953
- PAL4 (AT3G10340), phenylalanine ammonia-lyase 4: direct, PMID 25533953
- IRX6 (AT5G15630), COBRA-like extracellular glycosyl-phosphatidyl inositol-anchored protein family: direct, Taylor-Teeples et al. 2014, PMID 25533953
- IRX3 (AT5G17420), Cellulose synthase family protein: direct, Taylor-Teeples et al. 2014, PMID 25533953
- CESA4 (AT5G44030), cellulose synthase A4: direct, Taylor-Teeples et al. 2014, PMID 25533953

Regulator gene: AT5G44210, erf domain protein 9
